Pathway figure: Regulation mechanisms of the TME by microbial metabolites
Paper: The microbiome in cancer. Anqi Lin, et al. Imeta. 2025 Oct;4(5). PMC12528007, F4

Caption: Regulation mechanisms of the TME by microbial metabolites. This schematic illustrates three core mechanisms (reagulation of immune cell function, activation of angigenic process, and metabolic networks) by which microbial metabolites modulate the tumor microenvironment. (A) SCFAs inhibit histone deacetylase, leading to increased CCL4 production and subsequent modulation of CD8+ T cell activation and Tregs decrease via IL‐12/JAK‐STAT4 signaling. F. nucleatum promotes Th17 cell recruitment and IL17 production, while L. reuteri also affecting CD8+ T cell recruitment and activation through indole 3 aldehyde and IFN‐γ pathways mediated by AhR signaling. (B) F. nucleatum activates Th17 cells, leading to increased IL17 and VEGF expression. In addition, Lactobacillus metabolizes tryptophan to 5‐HT, ultimately promoting vascular endothelial cell proliferation and tumor angiogenesis. (C) P. aeruginosa enrichment leads to azurin secretion, which triggers tumor cells to produce aldolase A. This creates a feedback loop that further promotes P. aeruginosa colonization on the tumor surface, collectively contributing to tumor cell apoptosis. Furthermore, SCFAs generate ROS, which also contribute to tumor cell apoptosis through oxidative stress mechanisms. AhR, aryl hydrocarbon receptor; IFN‐γ, interferon γ; IL12, interleukin‐12; IL17, interleukin‐17; L.reuteri, Lactobacillus reuteri; ROS, reactive oxygen species; Th17, T helper 17; VEGF, vascular endothelial growth factor
